# orlistat
Type: synthetic organic, approved drug

Targets:
- αβ-Hydrolase 12 [ABHD12] (inhibitor, inhibition; pIC50 7.1; human; PMID 18657971)
- diacylglycerol lipase α [DAGLA] (inhibitor, inhibition, selective; pIC50 7.2; human; PMID 14610053)
- diacylglycerol lipase β [DAGLB] (inhibitor, inhibition, selective; pIC50 7.0; human; PMID 14610053)
- fatty acid synthase [FASN] (inhibitor, inhibition; pKi 6.6; human; PMID 21726077)
- fatty acid synthase [FASN] (inhibitor, inhibition; pIC50 5.9; human; PMID 18710210)
- pancreatic lipase [PNLIP] (inhibitor, inhibition; pIC50 8.9; human)